dZDP (cpd39457) in ModelSEED biochemistry

formula C10H14N6O9P2, charge -2; SMILES Nc1nc(N)c2ncn([C@H]3C[C@H](O)[C@@H](COP(=O)([O-])OP(=O)([O-])O)O3)c2n1; InChIKey VYJMSGDLIGSRJI-KVQBGUIXSA-L

Synonyms: 2-amino-2'-deoxyadenosine 5''-diphosphate; 9-[2'-deoxy-beta-D-ribofuranosyl]-2,6-diaminopurine 5'-diphosphate

MetaCyc CPD-24554; ChEBI 172929

Formed in:
- ATP + dZMP <=> ADP + dZDP (rxn56364)
Consumed in:
- ATP + dZDP <=> ADP + dZTP (rxn56365)